MED4, mediator complex subunit 4 (Macaca mulatta)

Lipid-related gene in the LIPID MAPS Proteome Database (LMP014363). Gene ID 704644. UniProt F7DSN7.

Alternate names: mediator of RNA polymerase II transcription subunit 4;
Map Location: chromosome:17
KEGG pathways: Thyroid hormone signaling pathway
GO function: receptor activity (IEA); RNA polymerase II transcription cofactor activity (IEA)
GO process: androgen receptor signaling pathway (IEA); positive regulation of transcription, DNA-templated (IEA); transcription initiation from RNA polymerase II promoter (IEA)
GO component: mediator complex (IEA); membrane (IEA)
Domains: Mediator complex, subunit Med4